MNXR100277: Glutamate 5-kinase

Reaction: L-glutamyl 5-phosphate + ADP = ATP + L-glutamate
Mass and charge balanced.
Compounds:
- L-glutamyl 5-phosphate (MNXM1280; chebi:58274), C5H8NO7P, charge -2, SMILES [NH3+][C@@H](CCC(=O)OP(=O)([O-])[O-])C(=O)[O-]
- ADP (MNXM40333; chebi:456216), C10H12N5O10P2, charge -3, SMILES NC1=NC=NC2=C1N=CN2[C@@H]1O[C@H](COP(=O)([O-])OP(=O)([O-])[O-])[C@@H](O)[C@H]1O
- ATP (MNXM3; chebi:30616), C10H12N5O13P3, charge -4, SMILES NC1=NC=NC2=C1N=CN2[C@@H]1O[C@H](COP(=O)([O-])OP(=O)([O-])OP(=O)([O-])[O-])[C@@H](O)[C@H]1O
- L-glutamate (MNXM741173; chebi:29985), C5H8NO4, charge -1, SMILES [NH3+][C@@H](CCC(=O)[O-])C(=O)[O-]
EC numbers: 2.7.2.11 (glutamate 5-kinase)

The same reaction in each source database:
- BiGG GLU5K (Glutamate 5-kinase): ADP C10H12N5O10P2 + L-Glutamate 5-phosphate = ATP C10H12N5O13P3 + L-Glutamate
- BiGG GLU5Km (Glutamate 5-kinase (m)): ADP C10H12N5O10P2 + L-Glutamate 5-phosphate = ATP C10H12N5O13P3 + L-Glutamate
- KEGG R00239 (ATP:L-glutamate 5-phosphotransferase): ATP + L-Glutamate <=> ADP + L-Glutamyl 5-phosphate
- MetaCyc GLUTKIN-RXN: L-glutamate + ATP => gamma-L-glutamyl 5-phosphate + ADP
- Rhea 14877: L-glutamate + ATP = L-glutamyl 5-phosphate + ADP
- SABIO-RK 752: ATP + L-Glutamate = ADP + L-Glutamyl 5-phosphate
- ModelSEED rxn00179 (ATP:L-glutamate 5-phosphotransferase; ATP-L-glutamate 5-phosphotransferase; ATP:gamma-L-glutamate phosphotransferase; R00239; gamma-glutamate kinase; gamma-glutamyl kinase; glutamate 5-kinase; glutamate kinase): ATP + L-Glutamate = ADP + L-Glutamyl 5-phosphate
- ModelSEED rxn31391 (GLUTKIN-RXN.d; ATP-L-glutamate 5-phosphotransferase; ATP:L-glutamate 5-phosphotransferase; ATP:gamma-L-glutamate phosphotransferase; gamma-glutamate kinase; gamma-glutamyl kinase; glutamate 5-kinase; glutamate kinase): ATP + L-Glutamate = ADP + L-Glutamyl 5-phosphate
- ModelSEED rxn38122 (GLUTKIN-RXN.e; ATP-L-glutamate 5-phosphotransferase; ATP:L-glutamate 5-phosphotransferase; ATP:gamma-L-glutamate phosphotransferase; gamma-glutamate kinase; gamma-glutamyl kinase; glutamate 5-kinase; glutamate kinase): ATP + L-Glutamate = ADP + L-Glutamyl 5-phosphate
- ModelSEED rxn38123 (GLUTKIN-RXN.n; ATP-L-glutamate 5-phosphotransferase; ATP:L-glutamate 5-phosphotransferase; ATP:gamma-L-glutamate phosphotransferase; gamma-glutamate kinase; gamma-glutamyl kinase; glutamate 5-kinase; glutamate kinase): ATP + L-Glutamate = ADP + L-Glutamyl 5-phosphate
- VMH GLU5K: ATP + L-glutamate => ADP + L-Glutamate 5-phosphate
- VMH GLU5Km: L-glutamate + ATP => ADP + L-Glutamate 5-phosphate
